A lipid-related gene of Mus musculus (LIPID MAPS Proteome Database).

GO function: beta-N-acetylglucosaminylglycopeptide beta-1,4-galactosyltransferase activity (IEA); manganese ion binding (IEA); xylosylprotein 4-beta-galactosyltransferase activity (IEA)
GO process: extracellular fibril organization (IEA); glycosaminoglycan biosynthetic process (IEA); negative regulation of fibroblast proliferation (IEA); protein N-linked glycosylation (IEA); proteoglycan metabolic process (IEA)
GO component: Golgi apparatus (IEA); integral component of membrane (IEA)
Domains: Beta-1,4-galactosyltransferase; Galactosyltransferase, C-terminal; Galactosyltransferase, N-terminal; Nucleotide-diphospho-sugar transferases

This is B4galt7, xylosylprotein beta1,4-galactosyltransferase, polypeptide 7 (galactosyltransferase I) (Mus musculus).